Adenylate kinase 2, mitochondrial (gene AK2, UniProt P54819, HMDBP04072, locus 1p34); also called AK 2, ATP-AMP transphosphorylase 2

Organism: Homo sapiens
Type: enzyme
EC: 2.7.4.3
Location: Mitochondrion intermembrane space
General function: Involved in ATP binding
Specific function: Catalyzes the reversible transfer of the terminal phosphate group between ATP and AMP. This small ubiquitous enzyme involved in energy metabolism and nucleotide synthesis that is essential for maintenance and cell growth. Plays a key role in hematopoiesis.
Domains: ADK (PF00406), ADK_lid (PF05191)

Reactions
Adenosine triphosphate + Adenosine monophosphate = ADP (experimental data; R00127)
reaction R01547 (experimental data)

Associated metabolites
Imidazole (PMID 17139284, 17016423, 10592235); Adenosine triphosphate; Adenosine monophosphate; ADP; Deoxyadenosine monophosphate; dADP

Pathways
Adefovir Dipivoxil Metabolism Pathway (SMP00629); Purine metabolism (map00230); Tenofovir Metabolism Pathway (SMP00630)

Gene Ontology
Biological process: nucleobase-containing small molecule interconversion
Cellular component: mitochondrial intermembrane space; mitochondrial inner membrane
Function: catalytic activity; adenylate kinase activity; transferase activity, transferring phosphorus-containing groups; binding; nucleotide kinase activity; phosphotransferase activity, phosphate group as acceptor; transferase activity; kinase activity; nucleobase, nucleoside, nucleotide kinase activity; nucleoside binding; purine nucleoside binding; adenyl nucleotide binding; adenyl ribonucleotide binding; atp binding
Molecular function: adenylate kinase activity; ATP binding
Process: metabolic process; nitrogen compound metabolic process; cellular nitrogen compound metabolic process; nucleobase, nucleoside, nucleotide and nucleic acid metabolic process

References
PMID 14702039, PMID 15489334, PMID 16710414, PMID 19608861, PMID 19054851, PMID 8843353, PMID 9504408, PMID 9434148, PMID 19043417, PMID 19043416